# hsa-miR-4748

Organism: Homo sapiens
Source: miRTarBase
Content: experimentally tested microRNA to target interactions; genes are those of the organism named

Weak evidence from HITS-CLIP, PMID 19536157 (4):
MAZ, NUDT7, PTPRC, TNS1

Weak evidence from HITS-CLIP, PMID 23313552 (4):
HBS1L, CRTC3, PANK1, RPS21

Weak evidence from HITS-CLIP, PMID 23824327 (6):
- GLIPR1L2 (GLIPR1 like 2)
- MARCHF1 (membrane associated ring-CH-type finger 1)
- MIDN (midnolin)
- CELF2 (CUGBP Elav-like family member 2)
- VWC2L (von Willebrand factor C domain containing 2 like)
- RPLP1 (ribosomal protein lateral stalk subunit P1)

Weak evidence from HITS-CLIP, PMID 24906430 (2):
ERBB2, GLI2

Weak evidence from HITS-CLIP, PMID 27418678 (2):
- DCD (dermcidin)
- TNRC6B (trinucleotide repeat containing adaptor 6B)

Weak evidence from HITS-CLIP, PMID 28735896 (2):
SLC2A6 CHD5

Weak evidence from PAR-CLIP, PMID 20371350 (9):
FBXO41, IGFBP5, IL21R, MTRNR2L9, PDCD4, RPS14, SEPHS1, SMCR8, YWHAE

Weak evidence from PAR-CLIP, PMID 21572407 (16):
ACVR2B, ADH4, CNNM2, ELOVL5, ENOX2, FOXC1, GSTM4, HIF1A, MRPL58, PAG1, RHEBP1, TMEM106C, TRIM36, YWHAH, ZNF439, ZNF487

Weak evidence from PAR-CLIP, PMID 22012620 (4):
AHSA2P, HCN4, NOX5, PHACTR2

Weak evidence from PAR-CLIP, PMID 22100165 (4):
INIP, KLF9, TEAD1, UQCC6

Weak evidence from PAR-CLIP, PMID 22291592 (1):
- KIF6 (kinesin family member 6)

Weak evidence from PAR-CLIP, PMID 23446348 (8):
- CDKN1B (cyclin dependent kinase inhibitor 1B)
- ELF4 (E74 like ETS transcription factor 4)
- ENPP6 (ectonucleotide pyrophosphatase/phosphodiesterase 6)
- KANSL1L (KAT8 regulatory NSL complex subunit 1 like)
- SEPTIN2 (septin 2)
- SESN2 (sestrin 2)
- TMEM242 (transmembrane protein 242)
- ZNF117 (zinc finger protein 117)

Weak evidence from PAR-CLIP, PMID 23592263 (21):
ADM ARL5B BTG2 CCND1 DDX4 DNAJC15 EFHD2 EIF5AL1 MTUS1 MYLIP NKAPD1 NUAK2 RPL30 SEC24A SLC16A7 TRIB3 TRPV2 TSPAN6 TTC39C WRN ZNF99

Weak evidence from PAR-CLIP, PMID 24398324 (2):
- ACER2 (alkaline ceramidase 2)
- ACTB (actin beta)

Weak evidence from PAR-CLIP, PMID 26701625 (3):
EIF5A2 KDM2A MLX

Weak evidence from PAR-CLIP, PMID 27292025 (2):
- C3orf52 (chromosome 3 open reading frame 52)
- CXCL5 (C-X-C motif chemokine ligand 5)
